MNXR102531: Phosphatidylglycerol palmitate-delta3t-desaturase (18:2(9Z,12Z)/16:1(3E))

Reaction: Phosphatidylglycerol (1-(9Z,12Z)-octadecadienoyl,2-hexadecanoyl, 18:2(9Z,12Z)/16:0) + an oxidized ferredoxin [iron-sulfur] cluster + O2 + 4 NADPH = Phosphatidylglycerol (1-(9Z,12Z)-octadecadienoyl,2-(3E)-hexadecenoyl, 18:2(9Z,12Z)/16:1(3E)) + a reduced ferredoxin [iron-sulfur] cluster + 4 NADP(+) + 2 H2O
Not balanced or not checked.
Compounds:
- Phosphatidylglycerol (1-(9Z,12Z)-octadecadienoyl,2-hexadecanoyl, 18:2(9Z,12Z)/16:0) (MNXM146448; biggM:pg1829Z12Z160)
- an oxidized ferredoxin [iron-sulfur] cluster (MNXM178; metacycM:Oxidized-ferredoxins), Fe2S2*8, charge 2, SMILES [*][*][Fe+3]1([*][*])[S-2][Fe+3]([*][*])([*][*])[S-2]1
- O2 (MNXM735438; chebi:15379), O2, charge 0, SMILES O=O
- NADPH (MNXM738702; chebi:57783), C21H26N7O17P3, charge -4, SMILES NC(=O)C1=CN([C@@H]2O[C@H](COP(=O)([O-])OP(=O)([O-])OC[C@H]3O[C@@H](N4C=NC5=C4N=CN=C5N)[C@H](OP(=O)([O-])[O-])[C@@H]3O)[C@@H](O)[C@H]2O)C=CC1
- Phosphatidylglycerol (1-(9Z,12Z)-octadecadienoyl,2-(3E)-hexadecenoyl, 18:2(9Z,12Z)/16:1(3E)) (MNXM147278; biggM:pg1829Z12Z1613E)
- a reduced ferredoxin [iron-sulfur] cluster (MNXM169; metacycM:Reduced-ferredoxins), Fe2S2*8, charge 1, SMILES [*][*][Fe+2]1([*][*])[S-2][Fe+3]([*][*])([*][*])[S-2]1
- NADP(+) (MNXM5; chebi:58349), C21H25N7O17P3, charge -3, SMILES NC(=O)C1=CC=C[N+]([C@@H]2O[C@H](COP(=O)([O-])OP(=O)([O-])OC[C@H]3O[C@@H](N4C=NC5=C4N=CN=C5N)[C@H](OP(=O)([O-])[O-])[C@@H]3O)[C@@H](O)[C@H]2O)=C1
- H2O (WATER; mnx:WATER), H2O, charge 0, SMILES [H]O[H]

The same reaction in each source database:
- BiGG PGD3TDS1829Z12Z1613E (Phosphatidylglycerol palmitate-delta3t-desaturase (18:2(9Z,12Z)/16:1(3E))): Reduced ferredoxin + 2 H2O H2O + 4 Nicotinamide adenine dinucleotide phosphate + Phosphatidylglycerol (1-(9Z,12Z)-octadecadienoyl,2-(3E)-hexadecenoyl, 18:2(9Z,12Z)/16:1(3E)) = Oxidized ferredoxin + 4 Nicotinamide adenine dinucleotide phosphate - reduced + O2 O2 + Phosphatidylglycerol (1-(9Z,12Z)-octadecadienoyl,2-hexadecanoyl, 18:2(9Z,12Z)/16:0)
- ModelSEED rxn35171 (phosphatidylglycerol palmitate-delta3t-desaturase (18:2(9Z,12Z)/16:1(3E)); R_PGD3TDS1829Z12Z1613E): 4 NADPH + O2 + Oxidizedferredoxin + Phosphatidylglycerol (1-(9Z,12Z)-octadecadienoyl,2-hexadecanoyl, 18:2(9Z,12Z)/16:0) = 2 H2O + 4 NADP + Reducedferredoxin + Phosphatidylglycerol (1-(9Z,12Z)-octadecadienoyl,2-(3E)-hexadecenoyl, 18:2(9Z,12Z)/16:1(3E))
